Pathway figure: Alpha-cell paracrine signaling in the regulation of beta-cell insulin secretion
Paper: Alpha-cell paracrine signaling in the regulation of beta-cell insulin secretion. Marlena M. Holter, et al. Front Endocrinol (Lausanne). 2022;13:934775. PMC9360487, F1

Caption: Proglucagon-derived products signal through the beta-cell glucagon-like peptide 1 (GLP-1) receptor and glucagon receptor to potentiate glucose-stimulated insulin secretion (GSIS). The triggering pathway for beta-cell insulin secretion is activated by ATP generation following the influx of glucose. The increase in intracellular ATP induces closure of ATP-dependent K+ (KATP) channels, resulting in membrane depolarization and the subsequent opening of the voltage-gated Ca2+ channels. The rise in intracellular Ca2+ concentrations triggers exocytosis of insulin-containing granules. Stimulation of the beta-cell GLP-1 receptor (GLP-1R) and glucagon receptor (GCGR) results in activation of adenylyl cyclase, leading to increase cAMP production, and the activation of EPAC and protein kinase A (PKA). EPAC and PKA further increase intracellular Ca2+ concentrations, allowing for the potentiation of GSIS.
